EC 6.3.1.12: D-aspartate ligase (BRENDA)
Reaction: ATP + D-Aspartate + [beta-GlcNAc-(1->4)-Mur2Ac(oyl-L-Ala-gamma-D-Glu-L-Lys-D-Ala-D-Ala)]n = [beta-GlcNAc-(1->4)-Mur2Ac(oyl-L-Ala-gamma-D-Glu-6-N-(beta-D-Asp)-L-Lys-D-Ala-D-Ala)]n + ADP + phosphate
Class: Ligases > Forming carbon-nitrogen bonds > Acid—ammonia (or amine) ligases (amide synthases)
Synonyms: aslA, Aslfm, D-aspartic acid-activating enzyme, UDP-MurNAc-pentapeptide:D-aspartate ligase
MetaCyc pathways: peptidoglycan biosynthesis V (beta-lactam resistance); peptidoglycan cross-bridge biosynthesis II (E. faecium)

Protein:
- Enterococcus faecalis, Lacticaseibacillus casei, Enterococcus faecium, Lactococcus lactis, Enterococcus faecium D359 [Staudenbauer 1972a, Staudenbauer 1972b, Bellais 2006, Veiga 2006, Skedelj 2013]

Natural substrates and products:
- ATP + D-aspartate + [beta-GlcNAc-(1,4)-Mur2Ac(oyl-L-Ala-gamma-D-Glu-L-Lys-D-Ala-D-Ala)]n -> [beta-GlcNAc-(1,4)-Mur2Ac(oyl-L-Ala-gamma-D-Glu-6-N-(beta-D-Asp)-L-Lys-D-Ala-D-Ala)]n + ADP + phosphate (the enzyme is responsible for the addition of D-aspartic acid onto the peptidoglycan precursor. specifically ligates the beta-carboxylate of D-Asp to the epsilon-amino group of L-Lys in the nucleotide precursor UDP-N-acetylmuramyl-pentapeptide); Enterococcus faecium [Bellais 2006]
- ATP + D-aspartate + [beta-GlcNAc-(1->4)-Mur2Ac(oyl-L-Ala-gamma-D-Glu-L-Lys-D-Ala-D-Ala)]n -> [beta-GlcNAc-(1->4)-Mur2Ac(oyl-L-Ala-gamma-D-Glu-6-N-(beta-D-Asp)-L-Lys-D-Ala-D-Ala)]n + ADP + phosphate; Enterococcus faecium, Enterococcus faecium D359 [Skedelj 2013]

Substrates and products:
- ATP + D-aspartate + [beta-GlcNAc-(1,4)-Mur2Ac(oyl-L-Ala-gamma-D-Glu-L-Lys-D-Ala-D-Ala)]n -> [beta-GlcNAc-(1,4)-Mur2Ac(oyl-L-Ala-gamma-D-Glu-6-N-(beta-D-Asp)-L-Lys-D-Ala-D-Ala)]n + ADP + phosphate; Lactococcus lactis [Veiga 2006]
- ATP + D-aspartate + [beta-GlcNAc-(1,4)-Mur2Ac(oyl-L-Ala-gamma-D-Glu-L-Lys-D-Ala-D-Ala)]n -> [beta-GlcNAc-(1,4)-Mur2Ac(oyl-L-Ala-gamma-D-Glu-6-N-(beta-D-Asp)-L-Lys-D-Ala-D-Ala)]n + ADP + phosphate (strictly specific for ATP. No activity with CTP, GTP, TTP and UTP); Enterococcus faecalis, Lacticaseibacillus casei [Staudenbauer 1972a]
- ATP + D-aspartate + [beta-GlcNAc-(1,4)-Mur2Ac(oyl-L-Ala-gamma-D-Glu-L-Lys-D-Ala-D-Ala)]n -> [beta-GlcNAc-(1,4)-Mur2Ac(oyl-L-Ala-gamma-D-Glu-6-N-(beta-D-Asp)-L-Lys-D-Ala-D-Ala)]n + ADP + phosphate (the enzyme is highly specific for D-aspartate, as L-aspartate, D-glutamate, D-alanine, D-iso-asparagine and D-malic acid are not substrates); Enterococcus faecium [Bellais 2006]

Cofactors:
- ATP; Enterococcus faecium [Skedelj 2013]

Metals and ions:
- Mg2+ (a divalent cation is required for activity. Mg2+ and Mn2+ are approximately equally effective. Optimal concentration of Mg2+ is 50 mM or greater); Enterococcus faecalis [Staudenbauer 1972a]
- Mg2+ (required); Enterococcus faecium [Bellais 2006]
- Mn2+ (a divalent cation is required for activity. Mg2+ and Mn2+ are approximately equally effective. Optimal concentration of Mg2+ is 20 mM); Enterococcus faecalis [Staudenbauer 1972a]

Inhibitors (-):
- screening of a series of amino-oxazoles derived from bacterial biotin carboxylase inhibitors, the compounds show low micromolar activity against D-aspartate ligase. Screening of enzyme inhibitors with 7-amino-9H-purine and 7-amino-1H-pyrazolo[3,4-d]pyrimidine scaffolds, the compounds are competitive with respect to the ATP molecule; Enterococcus faecium [Skedelj 2013]
- 1-(4-methylphenyl)-5-[5-(3-methylphenyl)-1H-pyrazol-4-yl]-1H-tetrazole; Enterococcus faecium [Skedelj 2013]
- 1H-imidazol-4-yl(diphenyl)methanol; Enterococcus faecium [Skedelj 2013]
- 2-[2-(4-amino-1,2,5-oxadiazol-3-yl)-1H-benzimidazol-1-yl]-N-methyl-N-phenylacetamide; Enterococcus faecium [Skedelj 2013]
- 2-[2-(4-amino-1,2,5-oxadiazol-3-yl)-1H-benzimidazol-1-yl]-N-phenylacetamide; Enterococcus faecium [Skedelj 2013]
- 2-[2-[(methylsulfonyl)amino]-1,3-thiazol-4-yl]-N,N-bis(thiophen-2-ylmethyl)acetamide; Enterococcus faecium [Skedelj 2013]
- 2-amino-N,N-bis(pyridin-2-ylmethyl)oxazole-5-carboxamide; Enterococcus faecium [Skedelj 2013]
- 2-amino-N,N-dibenzyl-4-methylthiazole-5-carboxamide; Enterococcus faecium [Skedelj 2013]
- 2-amino-N,N-dibenzyloxazole-5-carboxamide; Enterococcus faecium [Skedelj 2013]
- 2-amino-N,N-dibenzylthiazole-5-carboxamide; Enterococcus faecium [Skedelj 2013]
- 2-amino-N,N-dibutyloxazole-5-carboxamide; Enterococcus faecium [Skedelj 2013]
- 2-amino-N-(1H-benzo[d]imidazol-2-yl)oxazole-5-carboxamide; Enterococcus faecium [Skedelj 2013]
- 2-amino-N-benzyl-N-butyloxazole-5-carboxamide; Enterococcus faecium [Skedelj 2013]
- 2-amino-N-ethyl-N-(pyridin-4-ylmethyl)oxazole-5-carboxamide; Enterococcus faecium [Skedelj 2013]
- 4-phenyl-5-(1-phenyl-1H-tetrazol-5-yl)pyrimidin-2-amine; Enterococcus faecium [Skedelj 2013]
- 5-(diphenylphosphoryl)-1,3,4-thiadiazol-2-amine; Enterococcus faecium [Skedelj 2013]
- 6-[(2,4-dichlorobenzyl)sulfanyl]-9H-purin-2-amine; Enterococcus faecium [Skedelj 2013]
- 6-[(2,6-dichlorobenzyl)sulfanyl]-9H-purin-2-amine; Enterococcus faecium [Skedelj 2013]
- N,N-dibenzyl-9H-purin-6-amine; Enterococcus faecium [Skedelj 2013]
- N-((1H-indol-5-yl)methyl)-2-amino-N-(3,5-dibromobenzyl)oxazole-5-carboxamide; Enterococcus faecium [Skedelj 2013]
- N-((1H-indol-5-yl)methyl)-2-aminooxazole-5-carboxamide; Enterococcus faecium [Skedelj 2013]
- N-(furan-2-ylmethyl)-5-hydroxy-N-(thiophen-2-ylmethyl)pyrazine-2-carboxamide; Enterococcus faecium [Skedelj 2013]
- N-(furan-2-ylmethyl)-6-hydroxy-N-(thiophen-2-ylmethyl)pyridine-3-carboxamide; Enterococcus faecium [Skedelj 2013]
- N-benzyl-N-(2,6-dichlorobenzyl)-9H-purin-6-amine; Enterococcus faecium [Skedelj 2013]
- N-benzyl-N-(4-chlorobenzyl)-9H-purin-6-amine; Enterococcus faecium [Skedelj 2013]
- N4-(2,3-dichlorobenzyl)-1H-pyrazolo[3,4-d]pyrimidine-4,6-diamine; Enterococcus faecium [Skedelj 2013]
- N4-(2,4-dichlorobenzyl)-1H-pyrazolo[3,4-d]pyrimidine-4,6-diamine; Enterococcus faecium [Skedelj 2013]
- N4-(2,4-difluorobenzyl)-1H-pyrazolo[3,4-d]pyrimidine-4,6-diamine; Enterococcus faecium [Skedelj 2013]
- N4-(2,6-difluoro-3-methylbenzyl)-1H-pyrazolo[3,4-d]pyrimidine-4,6-diamine; Enterococcus faecium [Skedelj 2013]
- N4-(2,6-difluorobenzyl)-1H-pyrazolo[3,4-d]pyrimidine-4,6-diamine; Enterococcus faecium [Skedelj 2013]
- N4-(2-chloro-6-fluorobenzyl)-1H-pyrazolo[3,4-d]pyrimidine-4,6-diamine; Enterococcus faecium [Skedelj 2013]
- N4-[(2-chloropyridin-3-yl)methyl]-N4-methyl-1H-pyrazolo[3,4-d]pyrimidine-4,6-diamine; Enterococcus faecium [Skedelj 2013]
- N4-[(5-chlorothiophen-2-yl)methyl]-1H-pyrazolo[3,4-d]pyrimidine-4,6-diamine; Enterococcus faecium [Skedelj 2013]
- N6-(1,3-benzodioxol-5-ylmethyl)-9H-purine-2,6-diamine; Enterococcus faecium [Skedelj 2013]
- N6-(2,4-dichlorobenzyl)-9H-purine-2,6-diamine; Enterococcus faecium [Skedelj 2013]
- N6-(2,4-dimethoxybenzyl)-9H-purine-2,6-diamine; Enterococcus faecium [Skedelj 2013]
- N6-(3,4-dichlorobenzyl)-9H-purine-2,6-diamine; Enterococcus faecium [Skedelj 2013]

KM:
- 0.6 mM for ATP; Enterococcus faecalis [Staudenbauer 1972a]
- 2 mM for D-Aspartate; Enterococcus faecalis [Staudenbauer 1972a]

Function:
- evolution (the enzyme belongs to the ATP-grasp superfamily); Enterococcus faecium [Skedelj 2013]

Localisation:
- membrane; Enterococcus faecalis [Staudenbauer 1972a]
- membrane (attached to); Enterococcus faecalis [Staudenbauer 1972b]

pH optimum:
- 7.5; Enterococcus faecalis [Staudenbauer 1972a]
- 8 (assay at); Enterococcus faecium [Skedelj 2013]

pH range:
- 6.5-8.5 (pH 6.5: about 40% of maximal activity, pH 8.5: about 70% of maximal activity); Enterococcus faecalis [Staudenbauer 1972a]

Temperature optimum:
- 37 °C (assay at); Enterococcus faecium [Skedelj 2013]

Storage:
- -15°C, precipitation with ammonium sulfate, stable for at least several weeks; Enterococcus faecalis [Staudenbauer 1972a]

Cloning:
- His-tagged enzyme expression in Escherichia coli strain BL21 (lDE3)/pREP4; Enterococcus faecium [Skedelj 2013]

Purification:
- recombinant His-tagged enzyme from Escherichia coli strain BL21 (lDE3)/pREP4 by nickel affinity chromatography, gel filtration, and ultrafiltration; Enterococcus faecium [Skedelj 2013]

Application:
- drug development (D-aspartate ligase of Enterococcus faecium is an attractive target for the development of narrow-spectrum antibacterial agents that are active against multidrug-resistant Enterococcus faecium); Enterococcus faecium [Skedelj 2013]
- medicine (the enzyme appears as an attractive target for the development of narrow spectrum antibiotics active against multiresistant Enterococcus faecium); Enterococcus faecium [Bellais 2006]
- medicine (the enzyme is a potential target for specific antimicrobials); Lactococcus lactis [Veiga 2006]

Names used:
- aslA; Lactococcus lactis [Veiga 2006]
- Aslfm; Enterococcus faecalis, Enterococcus faecium [Staudenbauer 1972b, Skedelj 2013]
- D-aspartic acid-activating enzyme; Enterococcus faecalis [Staudenbauer 1972b]
- UDP-MurNAc-pentapeptide:D-aspartate ligase; Enterococcus faecalis [Staudenbauer 1972b]

References:
[Staudenbauer 1972a] Staudenbauer, W.; Strominger, J.L. Biosynthesis of the peptidoglycan of bacterial cell walls. XXII. Activation of D-aspartic acid for incorporation into peptidoglycan (1972), J. Biol. Chem., 247, 5095-5102.
[Staudenbauer 1972b] Staudenbauer, W.; Willoughby, E.; Strominger, J.L. Further studies of the D-aspartic acid-activating enzyme of Streptococcus faecalis and its attachment to the membrane (1972), J. Biol. Chem., 247, 5289-5296.
[Bellais 2006] Bellais, S.; Arthur, M.; Dubost, L.; Hugonnet, J.E.; Gutmann, L.; van Heijenoort, J.; Legrand, R.; Brouard, J.P.; Rice, L.; Mainardi, J.L. Aslfm, the D-aspartate ligase responsible for the addition of D-aspartic acid onto the peptidoglycan precursor of Enterococcus faecium (2006), J. Biol. Chem., 281, 11586-11594.
[Veiga 2006] Veiga, P.; Piquet, S.; Maisons, A.; Furlan, S.; Courtin, P.; Chapot-Chartier, M.P.; Kulakauskas, S. Identification of an essential gene responsible for D-Asp incorporation in the Lactococcus lactis peptidoglycan crossbridge (2006), Mol. Microbiol., 62, 1713-1724.
[Skedelj 2013] Skedelj, V.; Perdih, A.; Brvar, M.; Kroflic, A.; Dubbee, V.; Savage, V.; O'Neill, A.J.; Solmajer, T.; Bester-Rogac, M.; Blanot, D.; Hugonnet, J.E.; Magnet, S.; Arthur, M.; Mainardi, J.L.; Stojan, J.; Zega, A. Discovery of the first inhibitors of bacterial enzyme D-aspartate ligase from Enterococcus faecium (Aslfm) (2013), Eur. J. Med. Chem., 67, 208-220.